ANP32B: pathway-derived functional interactions
Reactome functional interaction network. Organism: Homo sapiens.

- ANP32B is acted on by [expression control] MYC, ZBTB7A.